Pathway figure: Wiring of the cholinergic anti-inflammatory pathway (CAP), which balances cytokine production
Paper: Fetal cholinergic anti-inflammatory pathway and necrotizing enterocolitis: the brain-gut connection begins in utero. L. Garzoni, et al. Front Integr Neurosci. 2013;7:57. PMC3737662, F2
Candidate Homo sapiens genes, from OCR of the figure and alias matching: IL1A, IL1B, HMGB1, FGFR3, TNF

Caption: Wiring of the cholinergic anti-inflammatory pathway (CAP), which balances cytokine production. Pathogens as well as ischemia and other forms of injury activate cytokine production, which normally restores health. If the cytokine response is excessive, however, then these same mediators can cause disease. Efferent signals from the vagus nerve inhibit cytokine production via pathways dependent on the α7 subunit of the acetylcholine receptor (AChR) on macrophages and other cells. Efferent vagus nerve activity also increases instantaneous heart rate variability (HRV). A cholinergic brain network that is responsive to M1 agonists can increase the activity of CAP and also increase instantaneous HRV. Afferent signals carried in the vagus nerve can activate an efferent response that inhibits cytokine release, termed the inflammatory reflex (With permission from American Society for Clinical Investigation) (Tracey, ).
